MNXR179134: UDP-sugar hydrolase

Reaction: UMP (MNXM1104823) + 2,3-Bis(3-hydroxytetradecanoyl)-beta-D-glucosaminyl 1-phosphate (MNXM731936) = UDP-2-N,3-O-bis[(3R)-3-hydroxytetradecanoyl]-alpha-D-glucosamine (MNXM722355) + H2O (WATER)
Not balanced or not checked.
Compounds:
- UMP (MNXM1104823; chebi:57865), C9H11N2O9P, charge -2, SMILES O=C1C=CN([C@@H]2O[C@H](COP(=O)([O-])[O-])[C@@H](O)[C@H]2O)C(=O)N1
- 2,3-Bis(3-hydroxytetradecanoyl)-beta-D-glucosaminyl 1-phosphate (MNXM731936; seedM:cpd29679)
- UDP-2-N,3-O-bis[(3R)-3-hydroxytetradecanoyl]-alpha-D-glucosamine (MNXM722355; chebi:78847), C43H75N3O20P2, charge -2, SMILES CCCCCCCCCCC[C@@H](O)CC(=O)N[C@H]1[C@@H](OP(=O)([O-])OP(=O)([O-])OC[C@H]2O[C@@H](N3C=CC(=O)NC3=O)[C@H](O)[C@@H]2O)O[C@H](CO)[C@@H](O)[C@@H]1OC(=O)C[C@H](O)CCCCCCCCCCC
- H2O (WATER; mnx:WATER), H2O, charge 0, SMILES [H]O[H]

The same reaction in each source database:
- ModelSEED rxn30070 (UDP-sugar hydrolase; USHD): H2O + UDP-2,3-bis(3-hydroxytetradecanoyl)glucosamine = H+ + UMP + 2,3-Bis(3-hydroxytetradecanoyl)-beta-D-glucosaminyl 1-phosphate
